Text mining of the figure suggests these Homo sapiens genes: FAS, PTEN, GSTA5, BCL2, STAT1, EGFR, MYC, XIST

Caption: The main host cells that interact with tumour cells in the brain include neurons, astrocytes and microglia. a Breast cancer cells that metastasis to the brain can develop a GABAergic or glutamatergic phenotype to take up GABA and glutamate for proliferation. b Interactions between astrocytes and cancer cells through gap-junction communication can activate the STING pathway in astrocytes as well as STAT1, NF-κB and AKT–MAPK pathway in cancer cells, and also upregulate GSTA5, BCL2L1 and TWIST1 in BC cells to enhance tumour growth and chemoresistance. Exosome-mediated secretion miRNAs downregulate the tumour suppressor PTEN. Other key molecule such as serpins, PPARγ, EGFR ligands and vital processes such as actin stress fibre organisation also promote BC cell colonisation. c Interactions between cancer cells, microglia and T cells can promote BCBM immune escape. Exosomal miR-503 regulated by lncRNA XIST in cancer cells prompted microglia M2 polarisation. M2-like phenotype promote BCBM invasion and colonisation in a Wnt-dependent manner and suppress T-cell proliferation and cytotoxic effect by immune-suppressive cytokines secretion.
Paper: Breast cancer brain metastasis: insight into molecular mechanisms and therapeutic strategies. Yajie Wang, et al. Br J Cancer. 2021 Oct 12;125(8):1056-1067. PMC8505648, F3
Pathway figure: Interactions between cancer cells and resident cells
